Smith2013 - Regulation of Insulin Signalling by Oxidative Stress (BioModels BIOMD0000000474) (part 1 of 8)

Organism: Rattus
Publication: PMID 23705851
Annotated as: GO:1900407, GO:0008286, DOID:9351

Smith2013 - Regulation of Insulin Signalling by Oxidative Stress
The model describes insulin signalling (in rodent adipocytes), which includes in addition to the core pathway, the transcriptional feedback through the Forkhead box type O (FOXO) transcription factor and interaction with oxidative stress.
This model is described in the article:
Computational modelling of the regulation of Insulin signalling by oxidative stress.
Smith GR, Shanley DP.
BMC Syst Biol. 2013 May 24;7:41.
Abstract:
BACKGROUND: Existing models of insulin signalling focus on short term dynamics, rather than the longer term dynamics necessary to understand many physiologically relevant behaviours. We have developed a model of insulin signalling in rodent adipocytes that includes both transcriptional feedback through the Forkhead box type O (FOXO) transcription factor, and interaction with oxidative stress, in addition to the core pathway. In the model Reactive Oxygen Species are both generated endogenously and can be applied externally. They regulate signalling though inhibition of phosphatases and induction of the activity of Stress Activated Protein Kinases, which themselves modulate feedbacks to insulin signalling and FOXO.
RESULTS: Insulin and oxidative stress combined produce a lower degree of activation of insulin signalling than insulin alone. Fasting (nutrient withdrawal) and weak oxidative stress upregulate antioxidant defences while stronger oxidative stress leads to a short term activation of insulin signalling but if prolonged can have other effects including degradation of the insulin receptor substrate (IRS1) and FOXO. At high insulin the protective effect of moderate oxidative stress may disappear.
CONCLUSION: Our model is consistent with a wide range of experimental data, some of which is difficult to explain. Oxidative stress can have effects that are both up- and down-regulatory on insulin signalling. Our model therefore shows the complexity of the interaction between the two pathways and highlights the need for such integrated computational models to give insight into the dysregulation of insulin signalling along with more data at the individual level.A complete SBML model file can be downloaded from BIOMODELS (https://www.ebi.ac.uk/biomodels-main) with unique identifier MODEL1212210000.Other files and scripts are available as additional files with this journal article and can be downloaded from https://github.com/graham1034/Smith2012_insulin_signalling.

Compartments: extracellular (size 8.3e-12) GO:0005576; cellsurface (size 6.4e-14) FMA:67653; cytoplasm (size 1.65e-11) GO:0005737; nucleus (size 5e-13) GO:0005634; dnabound (size 1e-13)

Species
- NULL [cytoplasm]: initial 0; fixed
- Ins [extracellular]: initial 0; fixed; UniProt P01322 Ins1
- InR [cellsurface]: initial 90000; UniProt P15127 Insr
- Ins_InR [cellsurface]: initial 0; UniProt P15127 Insr; UniProt P01322 Ins1
- Ins_InR_P [cellsurface]: initial 0; UniProt P15127 Insr; UniProt P01322 Ins1
- Ins_2_InR_P [cellsurface]: initial 0; UniProt P15127 Insr; UniProt P01322 Ins1
- cytoplasm_InR [cytoplasm]: initial 10000; UniProt P15127 Insr
- cytoplasm_Ins_2_InR_P [cytoplasm]: initial 0; UniProt P15127 Insr; UniProt P01322 Ins1
- cytoplasm_Ins_InR_P [cytoplasm]: initial 0; UniProt P15127 Insr; UniProt P01322 Ins1
- InR_tot [cytoplasm]: initial 100000; fixed; UniProt P15127 Insr
- InR_bound [cytoplasm]: initial 0; fixed; UniProt P15127 Insr
- InR_active [cytoplasm]: initial 0; fixed; UniProt P15127 Insr
- PTP1B [cytoplasm]: initial 100000; UniProt P20417 Ptpn1
- IRS1_TyrP_PI3K [cytoplasm]: initial 0; UniProt O88763 Pik3c3; UniProt P35570 Irs1
- PI345P3 [cytoplasm]: initial 1000; CHEBI:60169
- PIP2 [cytoplasm]: initial 200000; CHEBI:37328
- PI345P3_mol [cytoplasm]: initial 1e+06; fixed; CHEBI:60169
- PIP2_mol [cytoplasm]: initial 2e+08; fixed; CHEBI:37328
- Akt [cytoplasm]: initial 100000; UniProt P47196 Akt1
- Akt_P2 [cytoplasm]: initial 0; UniProt P47196 Akt1
- PKC [cytoplasm]: initial 100000; EC 2.7.11.13
- PKC_P [cytoplasm]: initial 0; EC 2.7.11.13
- AS160 [cytoplasm]: initial 20000; UniProt O60343 TBC1D4
- AS160_P [cytoplasm]: initial 0; UniProt O60343 TBC1D4
- cytoplasm_GLUT4 [cytoplasm]: initial 96000; UniProt P19357 Slc2a4
- cellsurface_GLUT4 [cellsurface]: initial 4000; UniProt P19357 Slc2a4
- PTEN [cytoplasm]: initial 100000; UniProt O54857 Pten
- PP2A [cytoplasm]: initial 500000
- extracellular_ROS [extracellular]: initial 0; fixed; GO:0005576; CHEBI:26523
- PTP1B_ox [cytoplasm]: initial 0
- PTP1B_plus_PTP1B_ox [cytoplasm]: initial 100000; fixed
- PTEN_ox [cytoplasm]: initial 0; UniProt O54857 Pten
- PTEN_plus_PTEN_ox [cytoplasm]: initial 100000; fixed; UniProt O54857 Pten
- ROS [cytoplasm]: initial 0; CHEBI:26523
- GSH [cytoplasm]: initial 100; CHEBI:16856
- GSSG [cytoplasm]: initial 0; CHEBI:17858
- cytoplasm_SOD2 [cytoplasm]: initial 41700; UniProt P07895 Sod2
- NOX_inact [cytoplasm]: initial 100; EC 1.6.3.1
- NOX [cytoplasm]: initial 0; EC 1.6.3.1
- NOX_deact [cytoplasm]: initial 0; EC 1.6.3.1
- NOX_total [cytoplasm]: initial 100; fixed; EC 1.6.3.1
- Mt [cytoplasm]: initial 50; fixed; UniProt P42346 Mtor
- IRS1 [cytoplasm]: initial 100000; UniProt P35570 Irs1
- IRS1_TyrP [cytoplasm]: initial 0; UniProt P35570 Irs1
- IRS1_PolySerP [cytoplasm]: initial 0; UniProt P35570 Irs1
- IRS1_TyrP_PolySerP [cytoplasm]: initial 0; UniProt P35570 Irs1
- IRS_total [cytoplasm]: initial 100000; fixed; UniProt P35570 Irs1
- PI3K [cytoplasm]: initial 10000; UniProt O88763 Pik3c3
- JNK_P [cytoplasm]: initial 0; UniProt A9LRT4
- IKK_P [cytoplasm]: initial 0; UniProt Q9QY78 Ikbkb
- JNK [cytoplasm]: initial 16000; UniProt A9LRT4
- JNK_plus_JNK_P [cytoplasm]: initial 16000; fixed; UniProt A9LRT4
- IKK [cytoplasm]: initial 2000; UniProt Q9QY78 Ikbkb
- IKK_plus_IKK_P [cytoplasm]: initial 2000; fixed; UniProt Q9QY78 Ikbkb
- DUSP [cytoplasm]: initial 100000; UniProt Q64623 Dusp1
- DUSP_ox [cytoplasm]: initial 0; UniProt Q64623 Dusp1
- DUSP_plus_DUSP_ox [cytoplasm]: initial 100000; fixed; UniProt Q64623 Dusp1
- null [cytoplasm]: initial 0; fixed
- degr_Foxo1 [cytoplasm]: initial 0
- cytoplasm_Foxo1_Pa0_Pd0_Pe0_pUb0 [cytoplasm]: initial 1000; UniProt G3V7R4 Foxo1
- nucleus_Foxo1_Pa0_Pd0_Pe0_pUb0 [nucleus]: initial 0; UniProt G3V7R4 Foxo1
- dnabound_Foxo1_Pa0_Pd0_Pe0_pUb0 [dnabound]: initial 0; CHEBI:4705; UniProt G3V7R4 Foxo1
- cytoplasm_Foxo1_Pa0_Pd0_Pe0_pUb1 [cytoplasm]: initial 0; UniProt G3V7R4 Foxo1
- nucleus_Foxo1_Pa0_Pd0_Pe0_pUb1 [nucleus]: initial 0; UniProt G3V7R4 Foxo1
- dnabound_Foxo1_Pa0_Pd0_Pe0_pUb1 [dnabound]: initial 0; CHEBI:4705; UniProt G3V7R4 Foxo1
- cytoplasm_Foxo1_Pa0_Pd0_Pe1_pUb0 [cytoplasm]: initial 0; UniProt G3V7R4 Foxo1
- nucleus_Foxo1_Pa0_Pd0_Pe1_pUb0 [nucleus]: initial 0; UniProt G3V7R4 Foxo1
- dnabound_Foxo1_Pa0_Pd0_Pe1_pUb0 [dnabound]: initial 0; CHEBI:4705; UniProt G3V7R4 Foxo1
- cytoplasm_Foxo1_Pa0_Pd0_Pe1_pUb1 [cytoplasm]: initial 0; UniProt G3V7R4 Foxo1
- nucleus_Foxo1_Pa0_Pd0_Pe1_pUb1 [nucleus]: initial 0; UniProt G3V7R4 Foxo1
- dnabound_Foxo1_Pa0_Pd0_Pe1_pUb1 [dnabound]: initial 0; CHEBI:4705; UniProt G3V7R4 Foxo1
- cytoplasm_Foxo1_Pa0_Pd1_Pe0_pUb0 [cytoplasm]: initial 0; UniProt G3V7R4 Foxo1
- nucleus_Foxo1_Pa0_Pd1_Pe0_pUb0 [nucleus]: initial 0; UniProt G3V7R4 Foxo1
- dnabound_Foxo1_Pa0_Pd1_Pe0_pUb0 [dnabound]: initial 0; CHEBI:4705; UniProt G3V7R4 Foxo1
- cytoplasm_Foxo1_Pa0_Pd1_Pe0_pUb1 [cytoplasm]: initial 0; UniProt G3V7R4 Foxo1
- nucleus_Foxo1_Pa0_Pd1_Pe0_pUb1 [nucleus]: initial 0; UniProt G3V7R4 Foxo1
- dnabound_Foxo1_Pa0_Pd1_Pe0_pUb1 [dnabound]: initial 0; CHEBI:4705; UniProt G3V7R4 Foxo1
- cytoplasm_Foxo1_Pa0_Pd1_Pe1_pUb0 [cytoplasm]: initial 0; UniProt G3V7R4 Foxo1
- nucleus_Foxo1_Pa0_Pd1_Pe1_pUb0 [nucleus]: initial 0; UniProt G3V7R4 Foxo1
- dnabound_Foxo1_Pa0_Pd1_Pe1_pUb0 [dnabound]: initial 0; CHEBI:4705; UniProt G3V7R4 Foxo1
- cytoplasm_Foxo1_Pa0_Pd1_Pe1_pUb1 [cytoplasm]: initial 0; UniProt G3V7R4 Foxo1
- nucleus_Foxo1_Pa0_Pd1_Pe1_pUb1 [nucleus]: initial 0; UniProt G3V7R4 Foxo1
- dnabound_Foxo1_Pa0_Pd1_Pe1_pUb1 [dnabound]: initial 0; CHEBI:4705; UniProt G3V7R4 Foxo1
- cytoplasm_Foxo1_Pa1_Pd0_Pe0_pUb0 [cytoplasm]: initial 0; UniProt G3V7R4 Foxo1
- nucleus_Foxo1_Pa1_Pd0_Pe0_pUb0 [nucleus]: initial 0; UniProt G3V7R4 Foxo1
- dnabound_Foxo1_Pa1_Pd0_Pe0_pUb0 [dnabound]: initial 0; CHEBI:4705; UniProt G3V7R4 Foxo1
- cytoplasm_Foxo1_Pa1_Pd0_Pe0_pUb1 [cytoplasm]: initial 0; UniProt G3V7R4 Foxo1
- nucleus_Foxo1_Pa1_Pd0_Pe0_pUb1 [nucleus]: initial 0; UniProt G3V7R4 Foxo1
- dnabound_Foxo1_Pa1_Pd0_Pe0_pUb1 [dnabound]: initial 0; CHEBI:4705; UniProt G3V7R4 Foxo1
- cytoplasm_Foxo1_Pa1_Pd0_Pe1_pUb0 [cytoplasm]: initial 0; UniProt G3V7R4 Foxo1
- nucleus_Foxo1_Pa1_Pd0_Pe1_pUb0 [nucleus]: initial 0; UniProt G3V7R4 Foxo1
- dnabound_Foxo1_Pa1_Pd0_Pe1_pUb0 [dnabound]: initial 0; CHEBI:4705; UniProt G3V7R4 Foxo1
- cytoplasm_Foxo1_Pa1_Pd0_Pe1_pUb1 [cytoplasm]: initial 0; UniProt G3V7R4 Foxo1
- nucleus_Foxo1_Pa1_Pd0_Pe1_pUb1 [nucleus]: initial 0; UniProt G3V7R4 Foxo1
- dnabound_Foxo1_Pa1_Pd0_Pe1_pUb1 [dnabound]: initial 0; CHEBI:4705; UniProt G3V7R4 Foxo1
- cytoplasm_Foxo1_Pa1_Pd1_Pe0_pUb0 [cytoplasm]: initial 0; UniProt G3V7R4 Foxo1
- nucleus_Foxo1_Pa1_Pd1_Pe0_pUb0 [nucleus]: initial 0; UniProt G3V7R4 Foxo1
- dnabound_Foxo1_Pa1_Pd1_Pe0_pUb0 [dnabound]: initial 0; CHEBI:4705; UniProt G3V7R4 Foxo1
- cytoplasm_Foxo1_Pa1_Pd1_Pe0_pUb1 [cytoplasm]: initial 0; UniProt G3V7R4 Foxo1
- nucleus_Foxo1_Pa1_Pd1_Pe0_pUb1 [nucleus]: initial 0; UniProt G3V7R4 Foxo1
- dnabound_Foxo1_Pa1_Pd1_Pe0_pUb1 [dnabound]: initial 0; CHEBI:4705; UniProt G3V7R4 Foxo1
- cytoplasm_Foxo1_Pa1_Pd1_Pe1_pUb0 [cytoplasm]: initial 0; UniProt G3V7R4 Foxo1
- nucleus_Foxo1_Pa1_Pd1_Pe1_pUb0 [nucleus]: initial 0; UniProt G3V7R4 Foxo1
- dnabound_Foxo1_Pa1_Pd1_Pe1_pUb0 [dnabound]: initial 0; CHEBI:4705; UniProt G3V7R4 Foxo1
- cytoplasm_Foxo1_Pa1_Pd1_Pe1_pUb1 [cytoplasm]: initial 0; UniProt G3V7R4 Foxo1
- nucleus_Foxo1_Pa1_Pd1_Pe1_pUb1 [nucleus]: initial 0; UniProt G3V7R4 Foxo1
- dnabound_Foxo1_Pa1_Pd1_Pe1_pUb1 [dnabound]: initial 0; CHEBI:4705; UniProt G3V7R4 Foxo1
- Foxo1_Pa0_tot [extracellular]: initial 1000; fixed; UniProt G3V7R4 Foxo1
- Foxo1_Pa1_tot [extracellular]: initial 0; fixed; UniProt G3V7R4 Foxo1
- Foxo1_Pd0_tot [extracellular]: initial 1000; fixed; UniProt G3V7R4 Foxo1
- Foxo1_Pd1_tot [extracellular]: initial 0; fixed; UniProt G3V7R4 Foxo1
- Foxo1_Pe0_tot [extracellular]: initial 1000; fixed; UniProt G3V7R4 Foxo1
- Foxo1_Pe1_tot [extracellular]: initial 0; fixed; UniProt G3V7R4 Foxo1
- Foxo1_pUb0_tot [extracellular]: initial 1000; fixed; UniProt G3V7R4 Foxo1
- Foxo1_pUb1_tot [extracellular]: initial 0; fixed; UniProt G3V7R4 Foxo1
- cytoplasm_Foxo1_tot [extracellular]: initial 1000; fixed; UniProt G3V7R4 Foxo1; GO:0005737
- nucleus_Foxo1_tot [extracellular]: initial 0; fixed; UniProt G3V7R4 Foxo1; GO:0005634
- dnabound_Foxo1_tot [extracellular]: initial 0; fixed; CHEBI:4705; UniProt G3V7R4 Foxo1
- Foxo1_all [extracellular]: initial 1000; fixed; UniProt G3V7R4 Foxo1
- nucleus_RNA_InR [nucleus]: initial 0; CHEBI:33697; UniProt P15127 Insr
- cytoplasm_RNA_InR [cytoplasm]: initial 0; CHEBI:33697; UniProt P15127 Insr
- nucleus_RNA_SOD2 [nucleus]: initial 0; CHEBI:33697; UniProt P07895 Sod2
- cytoplasm_RNA_SOD2 [cytoplasm]: initial 0; CHEBI:33697; UniProt P07895 Sod2
- E2F1 [cytoplasm]: initial 300; UniProt O09139 E2f1
- SGK [cytoplasm]: initial 0; UniProt Q06226 Sgk1
- CDK2 [cytoplasm]: initial 0; UniProt Q63699 Cdk2
- AMPK [cytoplasm]: initial 0; UniProt Q09137 Prkaa2
- CBPP300 [cytoplasm]: initial 10; UniProt Q99MA1
- SIRT1 [cytoplasm]: initial 1000; UniProt F1LTP2
- E3 [cytoplasm]: initial 0; UniProt Q62671 Ubr5
- USP7 [cytoplasm]: initial 1000; UniProt Q4VSI4 Usp7
- SCF [cytoplasm]: initial 1000; UniProt P21581 Kitlg
- Proteasome [cytoplasm]: initial 1000; GO:0005839

Reactions
1. R1f: Ins [extracellular] + InR [cellsurface] => Ins_InR [cellsurface]
   modifiers: InR [cellsurface], Ins [extracellular]
   rate = function_1(InR, Ins, cellsurface, extracellular, k1)
2. R1r: Ins_InR [cellsurface] => InR [cellsurface] + Ins [extracellular]
   modifier: Ins_InR [cellsurface]
   rate = function_2(Ins_InR, cellsurface, kminus1)
3. R2: Ins_InR [cellsurface] => Ins_InR_P [cellsurface]
   modifier: Ins_InR [cellsurface]
   rate = cellsurface * function_3(Ins_InR, cellsurface, k3)
4. R3f: Ins [extracellular] + Ins_InR_P [cellsurface] => Ins_2_InR_P [cellsurface]
   modifiers: Ins [extracellular], Ins_InR_P [cellsurface]
   rate = function_4(Ins, Ins_InR_P, cellsurface, extracellular, k2)
5. R3r: Ins_2_InR_P [cellsurface] => Ins_InR_P [cellsurface] + Ins [extracellular]
   modifier: Ins_2_InR_P [cellsurface]
   rate = function_5(Ins_2_InR_P, cellsurface, kminus2)
6. R4: Ins_InR_P [cellsurface] => InR [cellsurface]
   modifiers: PTP1B [cytoplasm] (raises the rate), Ins_InR_P [cellsurface]
   rate = cellsurface * function_6(Ins_InR_P, PTP1B, cellsurface, cytoplasm, kminus3)
7. R5f: InR [cellsurface] => cytoplasm_InR [cytoplasm]
   modifier: InR [cellsurface]
   rate = function_7(InR, cellsurface, k4)
8. R5r: cytoplasm_InR [cytoplasm] => InR [cellsurface]
   modifier: cytoplasm_InR [cytoplasm]
   rate = function_8(cytoplasm, cytoplasm_InR, kminus4)
9. R6f: Ins_2_InR_P [cellsurface] => cytoplasm_Ins_2_InR_P [cytoplasm]
   modifier: Ins_2_InR_P [cellsurface]
   rate = function_9(Ins_2_InR_P, cellsurface, k4prime)
10. R6r: cytoplasm_Ins_2_InR_P [cytoplasm] => Ins_2_InR_P [cellsurface]
   modifier: cytoplasm_Ins_2_InR_P [cytoplasm]
   rate = function_10(cytoplasm, cytoplasm_Ins_2_InR_P, kminus4prime)
11. R7f: Ins_InR_P [cellsurface] => cytoplasm_Ins_InR_P [cytoplasm]
   modifier: Ins_InR_P [cellsurface]
   rate = function_11(Ins_InR_P, cellsurface, k4prime)
12. R7r: cytoplasm_Ins_InR_P [cytoplasm] => Ins_InR_P [cellsurface]
   modifier: cytoplasm_Ins_InR_P [cytoplasm]
   rate = function_12(cytoplasm, cytoplasm_Ins_InR_P, kminus4prime)
13. R10: cytoplasm_Ins_2_InR_P [cytoplasm] => cytoplasm_InR [cytoplasm]
   modifiers: PTP1B [cytoplasm] (raises the rate), cytoplasm_Ins_2_InR_P [cytoplasm]
   rate = cytoplasm * function_13(PTP1B, cytoplasm, cytoplasm_Ins_2_InR_P, k6)
14. R11: cytoplasm_Ins_InR_P [cytoplasm] => cytoplasm_InR [cytoplasm]
   modifiers: PTP1B [cytoplasm] (raises the rate), cytoplasm_Ins_InR_P [cytoplasm]
   rate = cytoplasm * function_14(PTP1B, cytoplasm, cytoplasm_Ins_InR_P, k6)
15. R14f: PIP2 [cytoplasm] => PI345P3 [cytoplasm]
   modifiers: IRS1_TyrP_PI3K [cytoplasm], PIP2 [cytoplasm]
   rate = cytoplasm * function_15(IRS1_TyrP_PI3K, PIP2, cytoplasm, k9, k9_basal)
16. R14r: PI345P3 [cytoplasm] => PIP2 [cytoplasm]
   modifiers: PTEN [cytoplasm], PI345P3 [cytoplasm]
   rate = cytoplasm * function_16(PI345P3, PTEN, cytoplasm, kminus9, kminus9_basal)
17. R16f: Akt [cytoplasm] => Akt_P2 [cytoplasm]
   modifiers: PI345P3 [cytoplasm], Akt [cytoplasm]
   rate = cytoplasm * function_17(Akt, PI345P3, cytoplasm, k11, pip3_basal)
18. R16r: Akt_P2 [cytoplasm] => Akt [cytoplasm]
   modifiers: PP2A [cytoplasm] (raises the rate), Akt_P2 [cytoplasm]
   rate = cytoplasm * function_18(Akt_P2, PP2A, cytoplasm, kminus11)
19. R16a_f: AS160 [cytoplasm] => AS160_P [cytoplasm]
   modifiers: Akt_P2 [cytoplasm] (raises the rate), AS160 [cytoplasm]
   rate = cytoplasm * function_19(AS160, Akt_P2, cytoplasm, kr16a)
20. R16a_r: AS160_P [cytoplasm] => AS160 [cytoplasm]
   modifiers: PP2A [cytoplasm] (raises the rate), AS160_P [cytoplasm]
   rate = cytoplasm * function_20(AS160_P, PP2A, cytoplasm, kminusr16a)
21. R17f: PKC [cytoplasm] => PKC_P [cytoplasm]
   modifiers: PI345P3 [cytoplasm], PKC [cytoplasm]
   rate = cytoplasm * function_21(PI345P3, PKC, cytoplasm, k12, pip3_basal)
22. R17r: PKC_P [cytoplasm] => PKC [cytoplasm]
   modifiers: PP2A [cytoplasm] (raises the rate), PKC_P [cytoplasm]
   rate = cytoplasm * function_22(PKC_P, PP2A, cytoplasm, kminus12)
23. R20f: cytoplasm_GLUT4 [cytoplasm] => cellsurface_GLUT4 [cellsurface]
   modifiers: AS160_P [cytoplasm], cytoplasm_GLUT4 [cytoplasm]
   rate = function_23(AS160_P, cytoplasm, cytoplasm_GLUT4, k13, k13_basal)
24. R20r: cellsurface_GLUT4 [cellsurface] => cytoplasm_GLUT4 [cytoplasm]
   modifier: cellsurface_GLUT4 [cellsurface]
   rate = function_24(cellsurface, cellsurface_GLUT4, kminus13)
25. R30f: PTP1B [cytoplasm] + ROS [cytoplasm] => PTP1B_ox [cytoplasm] + ROS [cytoplasm]
   modifiers: PTP1B [cytoplasm], ROS [cytoplasm]
   rate = cytoplasm * function_25(PTP1B, ROS, cytoplasm, k30f)
26. R30r: PTP1B_ox [cytoplasm] + GSH [cytoplasm] => PTP1B [cytoplasm] + GSH [cytoplasm]
   modifiers: GSH [cytoplasm], PTP1B_ox [cytoplasm]
   rate = cytoplasm * function_26(GSH, PTP1B_ox, cytoplasm, k30r)
27. R31f: PTEN [cytoplasm] + ROS [cytoplasm] => PTEN_ox [cytoplasm] + ROS [cytoplasm]
   modifiers: PTEN [cytoplasm], ROS [cytoplasm]
   rate = cytoplasm * function_27(PTEN, ROS, cytoplasm, k31f)
28. R31r: PTEN_ox [cytoplasm] + GSH [cytoplasm] => PTEN [cytoplasm] + GSH [cytoplasm]
   modifiers: GSH [cytoplasm], PTEN_ox [cytoplasm]
   rate = cytoplasm * function_28(GSH, PTEN_ox, cytoplasm, k31r)
29. R34f: NOX_inact [cytoplasm] + Ins [extracellular] => NOX [cytoplasm] + Ins [extracellular]
   modifiers: Ins [extracellular], NOX_inact [cytoplasm]
   rate = function_29(Ins, NOX_inact, cytoplasm, extracellular, k34f)
30. R34r1: NOX [cytoplasm] => NOX_deact [cytoplasm]
   modifier: NOX [cytoplasm]
   rate = cytoplasm * function_30(NOX, cytoplasm, k34r1)
31. R34r2: NOX [cytoplasm] => NOX_inact [cytoplasm]
   modifier: NOX [cytoplasm]
   rate = cytoplasm * function_31(NOX, cytoplasm, k34r2)
32. R34r3: NOX_deact [cytoplasm] => NOX_inact [cytoplasm]
   modifier: NOX_deact [cytoplasm]
   rate = cytoplasm * function_32(NOX_deact, cytoplasm, k34r3)
33. R35f: NOX [cytoplasm] => ROS [cytoplasm] + NOX [cytoplasm]
   modifier: NOX [cytoplasm]
   rate = cytoplasm * function_33(NOX, cytoplasm, k35f)
34. R35r: ROS [cytoplasm] + cytoplasm_SOD2 [cytoplasm] => cytoplasm_SOD2 [cytoplasm]
   modifiers: ROS [cytoplasm], cytoplasm_SOD2 [cytoplasm]
   rate = cytoplasm * function_34(ROS, cytoplasm, cytoplasm_SOD2, k35r)
35. R36f: Mt [cytoplasm] => Mt [cytoplasm] + ROS [cytoplasm]
   modifier: Mt [cytoplasm]
   rate = cytoplasm * function_35(Mt, cytoplasm, k36f)
36. R37f: extracellular_ROS [extracellular] => ROS [cytoplasm]
   modifier: extracellular_ROS [extracellular]
   rate = function_36(extracellular, extracellular_ROS, k_ros_perm)
37. R37r: ROS [cytoplasm] => extracellular_ROS [extracellular]
   modifier: ROS [cytoplasm]
   rate = function_37(ROS, cytoplasm, extracellular, k_ros_perm)
38. R38f: GSH [cytoplasm] => GSSG [cytoplasm]
   modifiers: ROS [cytoplasm] (raises the rate), GSH [cytoplasm]
   rate = cytoplasm * function_38(GSH, ROS, cytoplasm, k38f)
39. R38r: GSSG [cytoplasm] => GSH [cytoplasm]
   modifier: GSSG [cytoplasm]
   rate = cytoplasm * function_39(GSSG, cytoplasm, k38r)
40. R12f: IRS1 [cytoplasm] => IRS1_TyrP [cytoplasm]
   modifiers: Ins_2_InR_P [cellsurface] (raises the rate), Ins_InR_P [cellsurface] (raises the rate), IRS1 [cytoplasm]
   rate = cytoplasm * function_40(IRS1, IRp, Ins_2_InR_P, Ins_InR_P, cellsurface, cyto_vol, cytoplasm, k7)
41. R12r: IRS1_TyrP [cytoplasm] => IRS1 [cytoplasm]
   modifiers: PTP1B [cytoplasm] (raises the rate), IRS1_TyrP [cytoplasm]
   rate = cytoplasm * function_41(IRS1_TyrP, PTP1B, cyto_vol, cytoplasm, kminus7a)
42. R12_a_f: IRS1 [cytoplasm] => IRS1_PolySerP [cytoplasm]
   modifiers: PKC_P [cytoplasm] (raises the rate), IRS1 [cytoplasm]
   rate = cytoplasm * function_42(IRS1, PKC_P, cyto_vol, cytoplasm, k2psp)
43. R12_a_r: IRS1_PolySerP [cytoplasm] => IRS1 [cytoplasm]
   modifiers: PP2A [cytoplasm] (raises the rate), IRS1_PolySerP [cytoplasm]
   rate = cytoplasm * function_43(IRS1_PolySerP, PP2A, cyto_vol, cytoplasm, kminus7b)
44. R12_b_f: IRS1_TyrP [cytoplasm] => IRS1_TyrP_PolySerP [cytoplasm]
   modifiers: PKC_P [cytoplasm] (raises the rate), IRS1_TyrP [cytoplasm]
   rate = cytoplasm * function_44(IRS1_TyrP, PKC_P, cyto_vol, cytoplasm, k2psp)
45. R12_b_r: IRS1_TyrP_PolySerP [cytoplasm] => IRS1_TyrP [cytoplasm]
   modifiers: PP2A [cytoplasm] (raises the rate), IRS1_TyrP_PolySerP [cytoplasm]
   rate = cytoplasm * function_45(IRS1_TyrP_PolySerP, PP2A, cyto_vol, cytoplasm, kminus7b)
46. R13f: PI3K [cytoplasm] + IRS1_TyrP [cytoplasm] => IRS1_TyrP_PI3K [cytoplasm]
   modifiers: IRS1_TyrP [cytoplasm], PI3K [cytoplasm]
   rate = cytoplasm * function_46(IRS1_TyrP, PI3K, cyto_vol, cytoplasm, k8)
47. R13r: IRS1_TyrP_PI3K [cytoplasm] => PI3K [cytoplasm] + IRS1_TyrP [cytoplasm]
   modifier: IRS1_TyrP_PI3K [cytoplasm]
   rate = cytoplasm * function_47(IRS1_TyrP_PI3K, cyto_vol, cytoplasm, kminus8)
48. R50f: NULL [cytoplasm] => IRS1 [cytoplasm]
   rate = cytoplasm * function_48(cytoplasm, k_irs1_basal_syn)
49. R50r1: IRS1 [cytoplasm] => NULL [cytoplasm]
   modifier: IRS1 [cytoplasm]
   rate = cytoplasm * function_49(IRS1, cytoplasm, k_irs1_basal_degr)
50. R50r2: IRS1_TyrP [cytoplasm] => NULL [cytoplasm]
   modifier: IRS1_TyrP [cytoplasm]
   rate = cytoplasm * function_50(IRS1_TyrP, cytoplasm, k_irs1_basal_degr)
51. R50r3: IRS1_PolySerP [cytoplasm] => NULL [cytoplasm]
   modifier: IRS1_PolySerP [cytoplasm]
   rate = cytoplasm * function_51(IRS1_PolySerP, cytoplasm, k_irs1_polyserp_degr)
52. R50r4: IRS1_TyrP_PolySerP [cytoplasm] => NULL [cytoplasm]
   modifier: IRS1_TyrP_PolySerP [cytoplasm]
   rate = cytoplasm * function_52(IRS1_TyrP_PolySerP, cytoplasm, k_irs1_polyserp_degr)
53. R51f: IRS1 [cytoplasm] => IRS1_PolySerP [cytoplasm]
   modifiers: IKK_P [cytoplasm] (raises the rate), IRS1 [cytoplasm]
   rate = cytoplasm * function_53(IKK_P, IRS1, Km51, cytoplasm, kcat51)
54. R52f: IRS1 [cytoplasm] => IRS1_PolySerP [cytoplasm]
   modifiers: JNK_P [cytoplasm] (raises the rate), IRS1 [cytoplasm]
   rate = cytoplasm * function_54(IRS1, JNK_P, Km52, cytoplasm, kcat52)
55. R42f: JNK [cytoplasm] => JNK_P [cytoplasm]
   modifiers: ROS [cytoplasm] (raises the rate), JNK [cytoplasm]
   rate = cytoplasm * function_55(JNK, ROS, alpha_ox, cytoplasm, k42f)
56. R42r: JNK_P [cytoplasm] => JNK [cytoplasm]
   modifiers: DUSP [cytoplasm] (raises the rate), JNK_P [cytoplasm]
   rate = cytoplasm * function_56(DUSP, JNK_P, cytoplasm, k42r)
57. R43f: IKK [cytoplasm] => IKK_P [cytoplasm]
   modifiers: ROS [cytoplasm] (raises the rate), IKK [cytoplasm]
   rate = cytoplasm * function_57(IKK, ROS, cytoplasm, k43f)
58. R43r: IKK_P [cytoplasm] => IKK [cytoplasm]
   modifiers: DUSP [cytoplasm] (raises the rate), IKK_P [cytoplasm]
   rate = cytoplasm * function_58(DUSP, IKK_P, cytoplasm, k43r)
59. R32f: DUSP [cytoplasm] + ROS [cytoplasm] => DUSP_ox [cytoplasm] + ROS [cytoplasm]
   modifiers: DUSP [cytoplasm], ROS [cytoplasm]
   rate = cytoplasm * function_59(DUSP, ROS, cytoplasm, k32f)
60. R32r: DUSP_ox [cytoplasm] + GSH [cytoplasm] => DUSP [cytoplasm] + GSH [cytoplasm]
   modifiers: DUSP_ox [cytoplasm], GSH [cytoplasm]
   rate = cytoplasm * function_60(DUSP_ox, GSH, cytoplasm, k32r)
61. Synthesis: null [cytoplasm] => cytoplasm_Foxo1_Pa0_Pd0_Pe0_pUb0 [cytoplasm]
   modifiers: E2F1 [cytoplasm] (raises the rate)
   rate = cytoplasm * function_61(E2F1, cytoplasm, ksynth)
   with ksynth = 0.0055
62. transport cytoplasm_Foxo1_Pa0_Pd0_Pe0_pUb0 to nucleus_Foxo1_Pa0_Pd0_Pe0_pUb0: cytoplasm_Foxo1_Pa0_Pd0_Pe0_pUb0 [cytoplasm] => nucleus_Foxo1_Pa0_Pd0_Pe0_pUb0 [nucleus]
   modifier: cytoplasm_Foxo1_Pa0_Pd0_Pe0_pUb0 [cytoplasm]
   rate = function_62(cytoplasm, cytoplasm_Foxo1_Pa0_Pd0_Pe0_pUb0, ktr)
   with ktr = 0.181818
63. transport nucleus_Foxo1_Pa0_Pd0_Pe0_pUb0 to cytoplasm_Foxo1_Pa0_Pd0_Pe0_pUb0: nucleus_Foxo1_Pa0_Pd0_Pe0_pUb0 [nucleus] => cytoplasm_Foxo1_Pa0_Pd0_Pe0_pUb0 [cytoplasm]
   modifier: nucleus_Foxo1_Pa0_Pd0_Pe0_pUb0 [nucleus]
   rate = function_63(ktr, nucleus, nucleus_Foxo1_Pa0_Pd0_Pe0_pUb0)
   with ktr = 0.055
64. transport nucleus_Foxo1_Pa0_Pd0_Pe0_pUb0 to dnabound_Foxo1_Pa0_Pd0_Pe0_pUb0: nucleus_Foxo1_Pa0_Pd0_Pe0_pUb0 [nucleus] => dnabound_Foxo1_Pa0_Pd0_Pe0_pUb0 [dnabound]
   modifier: nucleus_Foxo1_Pa0_Pd0_Pe0_pUb0 [nucleus]
   rate = function_64(ktr, nucleus, nucleus_Foxo1_Pa0_Pd0_Pe0_pUb0)
   with ktr = 0.25
65. transport dnabound_Foxo1_Pa0_Pd0_Pe0_pUb0 to nucleus_Foxo1_Pa0_Pd0_Pe0_pUb0: dnabound_Foxo1_Pa0_Pd0_Pe0_pUb0 [dnabound] => nucleus_Foxo1_Pa0_Pd0_Pe0_pUb0 [nucleus]
   modifier: dnabound_Foxo1_Pa0_Pd0_Pe0_pUb0 [dnabound]
   rate = function_65(dnabound, dnabound_Foxo1_Pa0_Pd0_Pe0_pUb0, ktr)
   with ktr = 0.125
66. transport cytoplasm_Foxo1_Pa0_Pd0_Pe0_pUb1 to nucleus_Foxo1_Pa0_Pd0_Pe0_pUb1: cytoplasm_Foxo1_Pa0_Pd0_Pe0_pUb1 [cytoplasm] => nucleus_Foxo1_Pa0_Pd0_Pe0_pUb1 [nucleus]
   modifier: cytoplasm_Foxo1_Pa0_Pd0_Pe0_pUb1 [cytoplasm]
   rate = function_66(cytoplasm, cytoplasm_Foxo1_Pa0_Pd0_Pe0_pUb1, ktr)
   with ktr = 0.181818
67. transport nucleus_Foxo1_Pa0_Pd0_Pe0_pUb1 to cytoplasm_Foxo1_Pa0_Pd0_Pe0_pUb1: nucleus_Foxo1_Pa0_Pd0_Pe0_pUb1 [nucleus] => cytoplasm_Foxo1_Pa0_Pd0_Pe0_pUb1 [cytoplasm]
   modifier: nucleus_Foxo1_Pa0_Pd0_Pe0_pUb1 [nucleus]
   rate = function_67(ktr, nucleus, nucleus_Foxo1_Pa0_Pd0_Pe0_pUb1)
   with ktr = 0.055
68. transport nucleus_Foxo1_Pa0_Pd0_Pe0_pUb1 to dnabound_Foxo1_Pa0_Pd0_Pe0_pUb1: nucleus_Foxo1_Pa0_Pd0_Pe0_pUb1 [nucleus] => dnabound_Foxo1_Pa0_Pd0_Pe0_pUb1 [dnabound]
   modifier: nucleus_Foxo1_Pa0_Pd0_Pe0_pUb1 [nucleus]
   rate = function_68(ktr, nucleus, nucleus_Foxo1_Pa0_Pd0_Pe0_pUb1)
   with ktr = 0.25
69. transport dnabound_Foxo1_Pa0_Pd0_Pe0_pUb1 to nucleus_Foxo1_Pa0_Pd0_Pe0_pUb1: dnabound_Foxo1_Pa0_Pd0_Pe0_pUb1 [dnabound] => nucleus_Foxo1_Pa0_Pd0_Pe0_pUb1 [nucleus]
   modifier: dnabound_Foxo1_Pa0_Pd0_Pe0_pUb1 [dnabound]
   rate = function_69(dnabound, dnabound_Foxo1_Pa0_Pd0_Pe0_pUb1, ktr)
   with ktr = 0.125
70. transport cytoplasm_Foxo1_Pa0_Pd0_Pe1_pUb0 to nucleus_Foxo1_Pa0_Pd0_Pe1_pUb0: cytoplasm_Foxo1_Pa0_Pd0_Pe1_pUb0 [cytoplasm] => nucleus_Foxo1_Pa0_Pd0_Pe1_pUb0 [nucleus]
   modifier: cytoplasm_Foxo1_Pa0_Pd0_Pe1_pUb0 [cytoplasm]
   rate = function_70(cytoplasm, cytoplasm_Foxo1_Pa0_Pd0_Pe1_pUb0, ktr)
   with ktr = 1.81818
71. transport nucleus_Foxo1_Pa0_Pd0_Pe1_pUb0 to cytoplasm_Foxo1_Pa0_Pd0_Pe1_pUb0: nucleus_Foxo1_Pa0_Pd0_Pe1_pUb0 [nucleus] => cytoplasm_Foxo1_Pa0_Pd0_Pe1_pUb0 [cytoplasm]
   modifier: nucleus_Foxo1_Pa0_Pd0_Pe1_pUb0 [nucleus]
   rate = function_71(ktr, nucleus, nucleus_Foxo1_Pa0_Pd0_Pe1_pUb0)
   with ktr = 0.0055
72. transport nucleus_Foxo1_Pa0_Pd0_Pe1_pUb0 to dnabound_Foxo1_Pa0_Pd0_Pe1_pUb0: nucleus_Foxo1_Pa0_Pd0_Pe1_pUb0 [nucleus] => dnabound_Foxo1_Pa0_Pd0_Pe1_pUb0 [dnabound]
   modifier: nucleus_Foxo1_Pa0_Pd0_Pe1_pUb0 [nucleus]
   rate = function_72(ktr, nucleus, nucleus_Foxo1_Pa0_Pd0_Pe1_pUb0)
   with ktr = 0.25
73. transport dnabound_Foxo1_Pa0_Pd0_Pe1_pUb0 to nucleus_Foxo1_Pa0_Pd0_Pe1_pUb0: dnabound_Foxo1_Pa0_Pd0_Pe1_pUb0 [dnabound] => nucleus_Foxo1_Pa0_Pd0_Pe1_pUb0 [nucleus]
   modifier: dnabound_Foxo1_Pa0_Pd0_Pe1_pUb0 [dnabound]
   rate = function_73(dnabound, dnabound_Foxo1_Pa0_Pd0_Pe1_pUb0, ktr)
   with ktr = 0.125
74. transport cytoplasm_Foxo1_Pa0_Pd0_Pe1_pUb1 to nucleus_Foxo1_Pa0_Pd0_Pe1_pUb1: cytoplasm_Foxo1_Pa0_Pd0_Pe1_pUb1 [cytoplasm] => nucleus_Foxo1_Pa0_Pd0_Pe1_pUb1 [nucleus]
   modifier: cytoplasm_Foxo1_Pa0_Pd0_Pe1_pUb1 [cytoplasm]
   rate = function_74(cytoplasm, cytoplasm_Foxo1_Pa0_Pd0_Pe1_pUb1, ktr)
   with ktr = 1.81818
75. transport nucleus_Foxo1_Pa0_Pd0_Pe1_pUb1 to cytoplasm_Foxo1_Pa0_Pd0_Pe1_pUb1: nucleus_Foxo1_Pa0_Pd0_Pe1_pUb1 [nucleus] => cytoplasm_Foxo1_Pa0_Pd0_Pe1_pUb1 [cytoplasm]
   modifier: nucleus_Foxo1_Pa0_Pd0_Pe1_pUb1 [nucleus]
   rate = function_75(ktr, nucleus, nucleus_Foxo1_Pa0_Pd0_Pe1_pUb1)
   with ktr = 0.0055